# TMPRSS5
Organism: Homo sapiens
Identifier: Q9H3S3
Protein name: Transmembrane protease serine 5

Regulation collected from pathway and interaction resources:
1. GATA3 (Trans-acting T-cell-specific transcription factor GATA-3) induces transcription of TMPRSS5 [HTRI, HTRIdb, DoRothEA confidence D; PMID 19559773]

Intercellular roles and location: cell surface, cell surface enzyme, cell surface peptidase, intracellular, plasma membrane, plasma membrane transmembrane, receptor, transmembrane, transmembrane predicted